Reaction: Phosphoenolpyruvate + H2O + Iminoerythrose 4-phosphate <-> Phosphate + AminoDAHP (SABIO-RK)
Pathways: Biosynthesis of ansamycins; Biosynthesis of secondary metabolites
KEGG Reaction: R06591